MPZL3
Organism: Homo sapiens
Identifier: Q6UWV2
Protein name: Myelin protein zero-like protein 3

Regulation collected from pathway and interaction resources:
1. KIAA0319L (Dyslexia-associated protein KIAA0319-like protein) acts on MPZL3 [Cellinker; PMID 32589946]
2. FOXP3 (Forkhead box protein P3) regulates transcription of MPZL3 [HTRIdb; PMID 20554955]

Intercellular roles and location: adhesion, cell adhesion, cell surface, plasma membrane, plasma membrane transmembrane, transmembrane